# Kv3.4
Class: voltage-gated ion channel
Family: Voltage-gated potassium channels (Kv)
Genes: human KCNC4; mouse Kcnc4; rat Kcnc4

Ligands:
1. Approved drug: thiopental (gating inhibitor; pIC50 4.0; rat; PMID 16217144)
2. DABCO (channel blocker; pIC50 3.2; rat; PMID 16317109)
3. DABCO-C16 (channel blocker; pIC50 6.2; rat; PMID 16317109)
4. sea anemone toxin BDS-I (channel blocker, selective; pIC50 7.3; rat; PMID 9506974)
5. tetraethylammonium (channel blocker, non-selective; pIC50 3.5; rat; PMID 1840526, 1378392)